A pathway in Rattus norvegicus.

Steps of the pathway:
- Hgf leads to Il1b (dashed line)
- Hgf leads to Bcl2 (dashed line)
- Hgf leads to Tnf (dashed line)
- Bcl2 -- Bcl-2 RNA
- Tnf -- Tnf RNA
- Igf1 inhibits Casp3 (dashed line)
- Igf1 inhibits Il1b RNA (dashed line)
- Igf1 leads to Bcl-2 RNA (dashed line)
- Igf1 inhibits Bax (dashed line)
- Igf1 inhibits Tnf RNA
- Igf1 leads to Lta RNA (dashed line)
- Igf1 leads to Jun (dashed line)
- Igf1 inhibits Nfkb1 (dashed line)
- Igf1 leads to Il4 RNA (dashed line)
- Epo leads to Vegfa (dashed line)
- Epo inhibits Acta1 (dashed line)
- Epo leads to Pdgfa (dashed line)
- Acta1 -- Acta1 RNA
- CNN2 (Ccn2) leads to Acta1 RNA (dashed line)
- CNN2 (Ccn2) leads to Col1a1 RNA (dashed line)
- CNN2 (Ccn2) leads to Timp1 RNA (dashed line)
- Col1a1 RNA -- Col1a1
- Mir7b inhibits Col1a1 (dashed line)
- Mir7b inhibits Col1a2 (dashed line)

Also drawn, without a connecting line: Tgfb1 RNA; PIK3R1 RNA; TP53; KLK8 RNA; CCK RNA; Col4a1; NOS2 RNA; IL1B; Cxcl12; Vim; Mmp9; CPA1 RNA; c5ar1; Pecam1; Fgf2; Krt6a (Krt6c); SELL RNA; GPR176; Cxcr4; Dll4; Cd44; Il10; ANKRD1; BMP7 RNA; AKAP1 RNA; miR-let-7b; HK2 RNA; SAFB; NTRK1 RNA; GABBR1 RNA; Tgfbr2 RNA; CCR5 RNA; TNFRSF11B; FRK RNA; SRD5A1 RNA; Tgfbr1 RNA; Car4 (Ca4) RNA; PTGIS; ANPEP RNA; PC RNA; ACVR1 RNA; ARFGAP1 (Col20a1); Cox2; Mpo; CCNE1 RNA; CHP1; CD86 RNA; SYCP1 RNA; ASNS RNA; MMP9; TSHR RNA; GPR12 RNA; SMN1 RNA; cdc25b; CACNA1S RNA; TG RNA; EDNRB RNA; ACAT1; DPEP1 RNA; SYP; DLL1 RNA; ADORA2B; PTPN7 RNA; SYK; FOS RNA; IL1RL1; stk3 RNA; CXCL2 RNA; ALOX5AP RNA; GCHFR RNA; IL6 RNA; CNP RNA; JAK2 RNA; WFDC18 RNA; CCNC RNA; Glb1; LOC24906 (Lypd8l1) RNA; Lta RNA; ADM RNA; CASP3 RNA; MAP3K12 RNA; IGF1R RNA; NF2 RNA; PRIM2 RNA; SHC3 RNA; KPNB1 RNA; PTGS2 RNA; NRG1 RNA; PDE4B RNA; CEACAM4 RNA; ROCK2 RNA; CCL3 RNA; TNC RNA; PSEN1 RNA; RSAD2 RNA; RGS19 RNA; BLVRA RNA

Gene products (113): Il1b, Vegfa, Pecam1, Casp3, Tgfbr2, Col1a1, Il4, Col4a1, Krt6c, Cd44, Bcl-2, Acta1, Ccn2, Bax, Dll4, Cox2, Mmp9, Tgfbr1, Epo, Glb1, Tnf, Nfkb1, Tgfb1, Pdgfa, Vim, Timp1, Jun, Igf1, Lta, Il10, Mir7b, Col1a2, Mpo, Bcl2, Hgf, Cxcl12, Cxcr4, Fgf2, Sycp1, Anpep, Ntrk1, Bmp7, Tg, Tshr, Klk8, Frk, Gpr12, Pc, Dpep1, Cacna1s, Srd5a1, Cck, Gabbr1, Akap1, Cd86, Pde4b, Blvra, Ccl3, Chp1, Nos2, Hk2, Ceacam4, Tnc, Nf2, Ankrd1, Ccnc, Ptgis, Adora2b, Tnfrsf11b, Igf1r, Nrg1, Rsad2, Sell, Ptpn7, Kpnb1, Cnp, Ccne1, Wfdc18, Map3k12, Ca4, Gchfr, Lypd8l1, Pik3r1, Fos, Il1rl1, Smn1, Adm, Rgs19, Jak2, Dll1, Psen1, Rock2, Col20a1, Safb, Cxcl2, Syk, Ccr5, Prim2, Stk3, Syp, Tp53, C5ar1, Ptgs2, Gpr176, Alox5ap, Il6, Asns, Acat1, Acvr1, Ednrb, Cpa1, Cdc25b, Shc3

This is the pathway: Burn wound healing
Rattus norvegicus pathway, WikiPathways WP5057
Classified as: endothelial cell; cell-extracellular matrix signaling pathway; keratinocyte; immune response pathway; myofibroblast cell; fibroblast

This pathway is part of a systematic review on currently known molecular players in burn wound healing in mammalians.

Diagram labels: Upregulated Genes; Up-& Down- regulated Genes; Downregulated Genes
Literature for components:
- Il1b RNA: PMID 11571581
- Vegfa: PMID 30949996
- Pecam1: PMID 28319529
- Casp3: PMID 12805089, 28319529
- Tgfbr2 RNA: PMID 16984436
- Col1a1: PMID 26861712
- Il4 RNA: PMID 11571581
- Col4a1: PMID 23084631
- Krt6a (Krt6c): PMID 23084631
- Cd44: PMID 23084631
- Bcl-2 RNA: PMID 12805089
- Acta1 RNA: PMID 27108403
- CNN2 (Ccn2): PMID 27108403
- miR-let-7b: PMID 26861712
- Bax: PMID 12805089
- Dll4: PMID 28319529
- Cox2: PMID 30949996
- Mmp9: PMID 23084631
- Col1a1 RNA: PMID 27108403
- Acta1: PMID 30949996
- Tgfbr1 RNA: PMID 16984436
- Epo: PMID 30949996
- Glb1: PMID 10522861
- Tnf RNA: PMID 11571581
- Nfkb1: PMID 12805089
- Tgfb1 RNA: PMID 16984436
- Pdgfa: PMID 30949996
- Vim: PMID 30949996
- Timp1 RNA: PMID 27108403
- Jun: PMID 12805089
- Igf1: PMID 11571581, 12805089
- Lta RNA: PMID 11571581
- Il10: PMID 30949996
- Mir7b: PMID 26861712
- Col1a2: PMID 26861712
- Mpo: PMID 15286551
- Tnf: PMID 16213902, 11571581
- Bcl2: PMID 16213902
- Hgf: PMID 16213902
- Il1b: PMID 16213902, 11571581, 30949996
- Cxcl12: PMID 16385346
- Cxcr4: PMID 16385346
- Vim: PMID 16385346
- Fgf2: PMID 11069447
- SYCP1 RNA: PMID 12228062
- ANPEP RNA: PMID 12228062
- NTRK1 RNA: PMID 12228062
- BMP7 RNA: PMID 12228062
- TG RNA: PMID 12228062
- TSHR RNA: PMID 12228062
- KLK8 RNA: PMID 12228062
- FRK RNA: PMID 12228062
- GPR12 RNA: PMID 12228062
- PC RNA: PMID 12228062
- DPEP1 RNA: PMID 12228062
- CACNA1S RNA: PMID 12228062
- SRD5A1 RNA: PMID 12228062
- CCK RNA: PMID 12228062
- GABBR1 RNA: PMID 12228062
- AKAP1 RNA: PMID 12228062
- CD86 RNA: PMID 12228062
- PDE4B RNA: PMID 12228062
- BLVRA RNA: PMID 12228062
- CCL3 RNA: PMID 12228062
- CHP1: PMID 12228062
- NOS2 RNA: PMID 12228062
- HK2 RNA: PMID 12228062
- CEACAM4 RNA: PMID 12228062
- TNC RNA: PMID 12228062
- NF2 RNA: PMID 12228062
- ANKRD1: PMID 12228062
- CCNC RNA: PMID 12228062
- PTGIS: PMID 12228062
- ADORA2B: PMID 12228062
- TNFRSF11B: PMID 12228062
- IGF1R RNA: PMID 12228062
- NRG1 RNA: PMID 12228062
- RSAD2 RNA: PMID 12228062
- MMP9: PMID 12228062
- SELL RNA: PMID 12228062
- PTPN7 RNA: PMID 12228062
- KPNB1 RNA: PMID 12228062
- CNP RNA: PMID 12228062
- CCNE1 RNA: PMID 12228062
- WFDC18 RNA: PMID 12228062
- MAP3K12 RNA: PMID 12228062
- Car4 (Ca4) RNA: PMID 12228062
- GCHFR RNA: PMID 12228062
- LOC24906 (Lypd8l1) RNA: PMID 12228062
- PIK3R1 RNA: PMID 12228062
- FOS RNA: PMID 12228062
- IL1RL1: PMID 12228062
- SMN1 RNA: PMID 12228062
- ADM RNA: PMID 12228062
- RGS19 RNA: PMID 12228062
- JAK2 RNA: PMID 12228062
- DLL1 RNA: PMID 12228062
- CASP3 RNA: PMID 12228062
- PSEN1 RNA: PMID 12228062
- ROCK2 RNA: PMID 12228062
- ARFGAP1 (Col20a1): PMID 12228062
- SAFB: PMID 12228062
- CXCL2 RNA: PMID 12228062
- SYK: PMID 12228062
- CCR5 RNA: PMID 12228062
- PRIM2 RNA: PMID 12228062
- stk3 RNA: PMID 12228062
- SYP: PMID 12228062
- TP53: PMID 12228062
- c5ar1: PMID 12228062
- PTGS2 RNA: PMID 12228062
- GPR176: PMID 12228062
- ALOX5AP RNA: PMID 12228062
- IL6 RNA: PMID 12228062
- ASNS RNA: PMID 12228062
- ACAT1: PMID 12228062
- ACVR1 RNA: PMID 12228062
- EDNRB RNA: PMID 12228062
- CPA1 RNA: PMID 12228062
- cdc25b: PMID 12228062
- IL1B: PMID 12228062
- SHC3 RNA: PMID 12228062
References:
- Spies M et al. (2001) Liposomal IGF-1 gene transfer modulates pro- and anti-inflammatory cytokine mRNA expression in the burn wound. Gene Ther. PMID 11571581
- . PMID 15927148
- . PMID 9261693
- Jeschke MG et al. (2005) The effect of hepatocyte growth factor on gut mucosal apoptosis and proliferation, and cellular mediators after severe trauma. Surgery. PMID 16213902
- Dasu MR et al. (2003) IGF-I gene transfer effects on inflammatory elements present after thermal trauma. Am J Physiol Regul Integr Comp Physiol. PMID 12805089
- Liu J et al. (2016) Downregulation of let-7b promotes COL1A1 and COL1A2 expression in dermis and skin fibroblasts during heat wound repair. Mol Med Rep. PMID 26861712
- Castleberry SA et al. (2016) Nanolayered siRNA delivery platforms for local silencing of CTGF reduce cutaneous scar contraction in third-degreeburns. Biomaterials. PMID 27108403
- Spies M et al. (2002) Gene expression analysis in burn wounds of rats. Am J Physiol Regul Integr Comp Physiol. PMID 12228062
- . PMID 15286551
- Abbas OL et al. (2017) The Notch Signaling System Is Involved in the Regulation of Reparative Angiogenesis in the Zone of Stasis. J Burn Care Res. PMID 28319529
- Imam RA et al. (2019) Efficacy of erythropoietin-pretreated mesenchymal stem cells in murine burn wound healing: possible in vivo transdifferentiation into keratinocytes. Folia Morphol (Warsz). PMID 30949996
- Kibe Y et al. (2000) Spatial and temporal expression of basic fibroblast growth factor protein during wound healing of rat skin. Br J Dermatol. PMID 11069447
- Castleberry SA et al. (2016) Nanolayered siRNA delivery platforms for local silencing of CTGF reduce cutaneous scar contraction in third-degree burns. Biomaterials. PMID 27108403
- Avniel S et al. (2006) Involvement of the CXCL12/CXCR4 pathway in the recovery of skin following burns. J Invest Dermatol. PMID 16385346
- Simonetti O et al. (2013) Delayed wound healing in aged skin rat models after thermal injury is associated with an increased MMP-9, K6 and CD44 expression. Burns. PMID 23084631
- Wei D et al. (1997) Expression of endogenous transforming growth factor-beta and its type I and type II receptors in rat burn wounds. Wound Repair Regen. PMID 16984436
- . PMID 10522861